Curated chemical-gene interactions, Comparative Toxicogenomics Database
Organism: Mus musculus

Effects on cell and tissue processes:
- [Palm Oil affects fatty acid metabolic process] which results in decreased abundance of the compound, in Liver (PMID 39197524)
- [[Palm Oil analog co-treated with 3,4,5,3',4'-pentachlorobiphenyl] affects fatty acid metabolic process] which results in increased abundance of the compound, in Liver (PMID 39197524)

Compound: eicosenoic acid (MeSH C572289)
